An integrated model of wheat flowering regulation under LD
PHYTOCHROME C plays a major role in the acceleration of wheat flowering under long-day photoperiod. Andrew Chen, et al. Proc Natl Acad Sci U S A. 2014 Jul 15;111(28):10037-10044. PMC4104863, F4

An integrated model of wheat flowering regulation under LD. Three pathways regulate the expression of FT under LD in rice () and sorghum (, ), and a similar model is proposed here for wheat. We propose that light-activated Pfr forms of PHYC (homo- or heterodimers) operate upstream of these three different pathways, identified with the letters A to D. (Pathway A) The central pathway, indicated by thicker arrows, has the largest effect on the acceleration of flowering under LD. The PHYC-mediated light activation of PPD1 results in the convergence of light and circadian clock signals in the transcriptional regulation of PPD1, which is critical for measurement of day length, according to the external coincidence model (blue arrow). Under LD, PPD1/PRR37 up-regulates FT1 in barley and wheat () but down-regulates FT homologs in rice and sorghum (, ). Up-regulation of FT1 in wheat is associated with the up-regulation of FT2 (, ), which also promotes flowering (). (Pathway B) PHYC also modulates the expression of circadian clock and clock output genes CO1 and CO2. The role of these genes on wheat flowering is still not well understood, but the Arabidopsis (CO) and rice (HD1) homologs are involved in the photoperiodic regulation of FT (, ). Tentatively, a similar role is hypothesized in wheat (dotted blue arrow). (Pathways A and B) PPD1 mutations in wheat affect CO1 transcription suggesting a crosstalk between the A and B pathways (either directly or indirectly through a feedback effect of FT1, dotted black lines) (, ). (Pathway C) VRN2 is a long-day repressor of FT1 that prevents flowering in the fall (, ). VRN2 is transcribed only in the light () and is down-regulated in the presence of the phyCB mutation (P < 0.0001) (SI Appendix, Fig. S11), which suggests that the light activation of VRN2 transcription is mediated by PHYC. This hypothesis is further supported by the drastic down-regulation of VRN2 transcription in the mvp mutants with a deleted PHYC gene (). VRN2 and PPD1 compete for the activation of FT1, but the repressing effect of VRN2 is epistatic to the promoting effect of PPD1, preventing flowering in the fall. Long exposures to cold temperatures during the winter (vernalization) result in the up-regulation of VRN1 in both apices and leaves (, ). In the apex, VRN1 initiates the transition of the shoot apical meristem to the reproductive stage whereas, in the leaves, it acts as a transcriptional repressor of VRN2 (). The down-regulation of VRN2 results in the up-regulation of FT1 by PPD1 and the acceleration of flowering during the longer days of spring. The up-regulation of FT1 in the leaves further induces VRN1 (), closing a positive feedback loop that accelerates flowering under LD (, ). (Pathway D) In the apex, FT1 induces VRN1 transcription and gibberellin biosynthesis and accumulation (). The simultaneous presence of gibberellin and VRN1 results in the up-regulation of SOC1-1 and LFY, which are required for normal wheat-spike development. The regulation of gibberellin biosynthesis in the apex by FT1 acts as a secondary LD regulatory point ().
